A KEGG ortholog group

[Reactions catalysed]
Acetyl-CoA + Acyl-carrier protein <=> CoA + Acetyl-[acyl-carrier protein] (R01624)
Malonyl-CoA + Acyl-carrier protein <=> CoA + Malonyl-[acyl-carrier protein] (R01626)
Acetyl-[acyl-carrier protein] + Malonyl-[acyl-carrier protein] <=> Acetoacetyl-[acp] + CO2 + Acyl-carrier protein (R04355)
(3R)-3-Hydroxybutanoyl-[acyl-carrier protein] <=> But-2-enoyl-[acyl-carrier protein] + H2O (R04428)
Butyryl-[acp] + NAD+ <=> But-2-enoyl-[acyl-carrier protein] + NADH + H+ (R04429)
(3R)-3-Hydroxybutanoyl-[acyl-carrier protein] + NADP+ <=> Acetoacetyl-[acp] + NADPH + H+ (R04533)
(3R)-3-Hydroxydecanoyl-[acyl-carrier protein] + NADP+ <=> 3-Oxodecanoyl-[acp] + NADPH (R04534)
(3R)-3-Hydroxydecanoyl-[acyl-carrier protein] <=> trans-Dec-2-enoyl-[acp] + H2O (R04535)
(3R)-3-Hydroxyoctanoyl-[acyl-carrier protein] + NADP+ <=> 3-Oxooctanoyl-[acp] + NADPH + H+ (R04536)
(3R)-3-Hydroxyoctanoyl-[acyl-carrier protein] <=> trans-Oct-2-enoyl-[acp] + H2O (R04537)
(3R)-3-Hydroxypalmitoyl-[acyl-carrier protein] + NADP+ <=> 3-Oxohexadecanoyl-[acp] + NADPH + H+ (R04543)
(3R)-3-Hydroxypalmitoyl-[acyl-carrier protein] <=> trans-Hexadec-2-enoyl-[acp] + H2O (R04544)
(3R)-3-Hydroxytetradecanoyl-[acyl-carrier protein] + NADP+ <=> 3-Oxotetradecanoyl-[acp] + NADPH + H+ (R04566)
(3R)-3-Hydroxytetradecanoyl-[acyl-carrier protein] <=> trans-Tetradec-2-enoyl-[acp] + H2O (R04568)
Dodecanoyl-[acyl-carrier protein] + NAD+ <=> trans-Dodec-2-enoyl-[acp] + NADH + H+ (R04724)
Dodecanoyl-[acyl-carrier protein] + Malonyl-[acyl-carrier protein] <=> 3-Oxotetradecanoyl-[acp] + CO2 + Acyl-carrier protein (R04726)
Butyryl-[acp] + Malonyl-[acyl-carrier protein] <=> 3-Oxohexanoyl-[acp] + CO2 + Acyl-carrier protein (R04952)
(3R)-3-Hydroxyhexanoyl-[acyl-carrier protein] + NADP+ <=> 3-Oxohexanoyl-[acp] + NADPH + H+ (R04953)
(3R)-3-Hydroxyhexanoyl-[acyl-carrier protein] <=> trans-Hex-2-enoyl-[acp] + H2O (R04954)
Hexanoyl-[acp] + NAD+ <=> trans-Hex-2-enoyl-[acp] + NADH + H+ (R04955)
Hexanoyl-[acp] + Malonyl-[acyl-carrier protein] <=> 3-Oxooctanoyl-[acp] + CO2 + Acyl-carrier protein (R04957)
Octanoyl-[acp] + NAD+ <=> trans-Oct-2-enoyl-[acp] + NADH + H+ (R04958)
Octanoyl-[acp] + Malonyl-[acyl-carrier protein] <=> 3-Oxodecanoyl-[acp] + CO2 + Acyl-carrier protein (R04960)
Decanoyl-[acp] + NAD+ <=> trans-Dec-2-enoyl-[acp] + NADH + H+ (R04961)
Decanoyl-[acp] + Malonyl-[acyl-carrier protein] <=> 3-Oxododecanoyl-[acp] + CO2 + Acyl-carrier protein (R04963)
(3R)-3-Hydroxydodecanoyl-[acyl-carrier protein] + NADP+ <=> 3-Oxododecanoyl-[acp] + NADPH + H+ (R04964)
(3R)-3-Hydroxydodecanoyl-[acyl-carrier protein] <=> trans-Dodec-2-enoyl-[acp] + H2O (R04965)
Tetradecanoyl-[acp] + NAD+ <=> trans-Tetradec-2-enoyl-[acp] + NADH + H+ (R04966)
Tetradecanoyl-[acp] + Malonyl-[acyl-carrier protein] <=> 3-Oxohexadecanoyl-[acp] + CO2 + Acyl-carrier protein (R04968)
Hexadecanoyl-[acp] + NAD+ <=> trans-Hexadec-2-enoyl-[acp] + NADH + H+ (R04969)
Hexadecanoyl-[acp] + Malonyl-[acyl-carrier protein] <=> 3-Oxostearoyl-[acp] + Acyl-carrier protein + CO2 (R07762)
3-Oxostearoyl-[acp] + NADPH + H+ <=> (3R)-3-Hydroxyoctadecanoyl-[acyl-carrier protein] + NADP+ (R07763)
(3R)-3-Hydroxyoctadecanoyl-[acyl-carrier protein] <=> (2E)-Octadecenoyl-[acp] + H2O (R07764)
(2E)-Octadecenoyl-[acp] + NADH + H+ <=> Octadecanoyl-[acyl-carrier protein] + NAD+ (R07765)
Hexadecanoyl-[acp] + CoA <=> Palmitoyl-CoA + Acyl-carrier protein (R10700)
Acetyl-CoA + n Malonyl-CoA + n NADPH + n NADH + 2n H+ <=> Long-chain acyl-CoA + n CoA + n CO2 + n NADP+ + n NAD+ + n H2O (R12328)
Acetyl-CoA + n Malonyl-CoA + n NADPH + n NADH + 2n H+ <=> Very-long-chain acyl-CoA + n CoA + n CO2 + n NADP+ + n NAD+ + n H2O (R13255)

[Pathways]
Fatty acid biosynthesis (map00061)
Mycolic acid biosynthesis (map00074)
Metabolic pathways (map01100)
Fatty acid metabolism (map01212)
Insulin resistance (map04931)

[Modules]
Fatty acid biosynthesis, initiation (M00082)
Fatty acid biosynthesis, elongation (M00083)

[Functional classification]
KEGG Orthology (KO) > Brite Hierarchies > Protein families: metabolism > Lipid biosynthesis proteins
Lipid biosynthesis proteins > Fatty acid synthase > Bacteria type

This ortholog is fatty acid synthase, bacteria type.
KEGG ortholog K11533
Symbol: fas
EC: 2.3.1.-

[Genes in model organisms]
Mycobacterium tuberculosis H37Rv: fas
